Coumestrol
organism not stated, Comparative Toxicogenomics Database, MeSH D003375

Coumestrol results in decreased activity of protein:
- AKR1C3 (PMID 19007764)

Coumestrol results in increased activity of protein:
- ESR1 (PMID 18310284)

Interactions in context:
- Coumestrol inhibits the reaction [Tetrachlorodibenzodioxin results in increased activity of AHR protein] (PMID 14646185)
- Coumestrol inhibits the reaction [APP protein results in increased expression of IL6 protein] (PMID 21708076)
- Coumestrol inhibits the reaction [APP protein results in increased expression of TNF protein] (PMID 21708076)
- Coumestrol promotes the reaction [ESR1 protein binds to ESR1 protein] (PMID 34848279)
- Coumestrol binds to and results in increased activity of ESR2 protein (PMID 18310284)
